Pathway: Biosynthesis of secondary metabolites (part 5 of 29)
KEGG reference pathway map01110

Menaquinone biosynthesis, chorismate (+ polyprenyl-PP) => menaquinol (module M00116):
7. 1,4-Dihydroxy-2-naphthoyl-CoA <=> 1,4-Dihydroxy-2-naphthoate. Reaction R07262 (1,4-dihydroxy-2-naphthoyl-CoA hydrolase, menI), as in step 7 of module M00932.
8. 1,4-Dihydroxy-2-naphthoate + all-trans-Polyprenyl diphosphate <=> Demethylmenaquinol. Reaction R10757: all-trans-Polyprenyl diphosphate + 1,4-Dihydroxy-2-naphthoate <=> Demethylmenaquinol + Diphosphate + CO2 [EC 2.5.1.74]. Catalysed by 1,4-dihydroxy-2-naphthoate polyprenyltransferase (menA, K02548).
9. Demethylmenaquinol <=> Menaquinol. Reaction R09736: Demethylmenaquinol + S-Adenosyl-L-methionine <=> Menaquinol + S-Adenosyl-L-homocysteine [EC 2.1.1.163]. Catalysed by demethylmenaquinone methyltransferase / 2-methoxy-6-polyprenyl-1,4-benzoquinol methylase (ubiE, K03183).

Ubiquinone biosynthesis, prokaryotes, chorismate (+ polyprenyl-PP) => ubiquinol (module M00117):
1. Chorismate <=> 4-Hydroxybenzoate. Reaction R01302: 4-Hydroxybenzoate + Pyruvate <=> Chorismate [EC 4.1.3.40]. Catalysed by chorismate lyase (ubiC, K03181); chorismate lyase / 3-hydroxybenzoate synthase (xanB2, K18240).
2. 4-Hydroxybenzoate + all-trans-Polyprenyl diphosphate <=> 4-Hydroxy-3-polyprenylbenzoate. Reaction R05000: all-trans-Polyprenyl diphosphate + 4-Hydroxybenzoate <=> 4-Hydroxy-3-polyprenylbenzoate + Diphosphate [EC 2.5.1.39]. Catalysed by 4-hydroxybenzoate polyprenyltransferase (ubiA, K03179); 4-hydroxybenzoate polyprenyltransferase (COQ2, K06125).
3. 4-Hydroxy-3-polyprenylbenzoate <=> 2-Polyprenylphenol. Reaction R04985: 2-Polyprenylphenol + CO2 <=> 4-Hydroxy-3-polyprenylbenzoate [EC 4.1.1.98]. Catalysed by 4-hydroxy-3-polyprenylbenzoate decarboxylase (ubiD, K03182); flavin prenyltransferase (ubiX, bsdB, K03186).
4. 2-Polyprenylphenol <=> 2-Polyprenyl-6-hydroxyphenol. Reaction R08768: 2-Polyprenylphenol + NADPH + H+ + Oxygen <=> 2-Polyprenyl-6-hydroxyphenol + NADP+ + H2O [EC 1.14.13.240, 1.14.13.-]. Catalysed by 2-polyprenylphenol 6-hydroxylase (ubiI, K18800).
5. 2-Polyprenyl-6-hydroxyphenol <=> 2-Polyprenyl-6-methoxyphenol. Reaction R08769: 2-Polyprenyl-6-hydroxyphenol + S-Adenosyl-L-methionine <=> 2-Polyprenyl-6-methoxyphenol + S-Adenosyl-L-homocysteine [EC 2.1.1.222]. Catalysed by 2-polyprenyl-6-hydroxyphenyl methylase / 3-demethylubiquinone-9 3-methyltransferase (ubiG, K00568).
6. 2-Polyprenyl-6-methoxyphenol <=> 2-Methoxy-6-all-trans-polyprenyl-1,4-benzoquinol. Reaction R12658: 2-Polyprenyl-6-methoxyphenol + Oxygen <=> 2-Methoxy-6-all-trans-polyprenyl-1,4-benzoquinol + H2O [EC 1.14.13.-]. Catalysed by 2-octaprenyl-6-methoxyphenol hydroxylase (ubiH, K03185).
7. 2-Methoxy-6-all-trans-polyprenyl-1,4-benzoquinol <=> 5-Methoxy-2-methyl-3-(all-trans-polyprenyl)benzene-1,4-diol. Reaction R09737: S-Adenosyl-L-methionine + 2-Methoxy-6-all-trans-polyprenyl-1,4-benzoquinol <=> S-Adenosyl-L-homocysteine + 5-Methoxy-2-methyl-3-(all-trans-polyprenyl)benzene-1,4-diol [EC 2.1.1.201]. Catalysed by demethylmenaquinone methyltransferase / 2-methoxy-6-polyprenyl-1,4-benzoquinol methylase (ubiE, K03183); 2-methoxy-6-polyprenyl-1,4-benzoquinol methylase (COQ5, K06127).
8. 5-Methoxy-2-methyl-3-(all-trans-polyprenyl)benzene-1,4-diol <=> 3-Demethylubiquinol. Reaction R12067: 5-Methoxy-2-methyl-3-(all-trans-polyprenyl)benzene-1,4-diol + Reduced acceptor + Oxygen <=> 3-Demethylubiquinol + Acceptor + H2O [EC 1.14.99.60]. Catalysed by 3-demethoxyubiquinol 3-hydroxylase (ubiF, K03184); 3-demethoxyubiquinol 3-hydroxylase (coq7, K06134).
9. 3-Demethylubiquinol <=> Ubiquinol. Reaction R12657: S-Adenosyl-L-methionine + 3-Demethylubiquinol <=> S-Adenosyl-L-homocysteine + Ubiquinol [EC 2.1.1.64]. Catalysed by 2-polyprenyl-6-hydroxyphenyl methylase / 3-demethylubiquinone-9 3-methyltransferase (ubiG, K00568).

Tetracycline/oxytetracycline biosynthesis, pretetramide => tetracycline/oxytetracycline (module M00780):
1. Pretetramid <=> 6-Methylpretetramide. Reaction R09189: S-Adenosyl-L-methionine + Pretetramid <=> S-Adenosyl-L-homocysteine + 6-Methylpretetramide [EC 2.1.1.-]. Catalysed by C-methyltransferase (oxyF, K14251).
2. 6-Methylpretetramide <=> 4-Hydroxy-6-methylpretetramide. Reaction R05463: 6-Methylpretetramide + NADPH + Oxygen + H+ <=> 4-Hydroxy-6-methylpretetramide + NADP+ + H2O [EC 1.14.13.232]. Catalysed by 6-methylpretetramide 4-monooxygenase (oxyE, K14253).
3. 4-Hydroxy-6-methylpretetramide <=> 4-Keto-anhydrotetracycline. Reaction R05462: 4-Hydroxy-6-methylpretetramide + NADPH + Oxygen + H+ <=> 4-Keto-anhydrotetracycline + NADP+ + H2O [EC 1.14.13.233]. Catalysed by 6-methylpretetramide 4-monooxygenase / 4-hydroxy-6-methylpretetramide 12a-monooxygenase (oxyL, K14252).
Alternative to steps 2-3: 6-Methylpretetramide => 4-Keto-anhydrotetracycline. Reaction R09190: 6-Methylpretetramide + 2 NADPH + 2 H+ + 2 Oxygen <=> 4-Keto-anhydrotetracycline + 2 NADP+ + 2 H2O [EC 1.14.13.232, 1.14.13.233]. Catalysed by 6-methylpretetramide 4-monooxygenase / 4-hydroxy-6-methylpretetramide 12a-monooxygenase (oxyL, K14252).
4. Reaction R09197: 4-Keto-anhydrotetracycline <=> 4-Amino-anhydrotetracycline. Catalysed by aminotransferase (oxyQ, K14254).
5. 4-Amino-anhydrotetracycline <=> Anhydrotetracycline. Reaction R09191: 4-Amino-anhydrotetracycline + 2 S-Adenosyl-L-methionine <=> Anhydrotetracycline + 2 S-Adenosyl-L-homocysteine [EC 2.1.1.335]. Catalysed by 4-amino-anhydrotetracycline N4-methyltransferase (oxyT, ctcO, K14255).
6. Anhydrotetracycline <=> 5a,11a-Dehydrotetracycline. Reaction R04060: Anhydrotetracycline + Oxygen + NADPH + H+ <=> 5a,11a-Dehydrotetracycline + NADP+ + H2O [EC 1.14.13.38]. Catalysed by anhydrotetracycline 6-monooxygenase / 5a,11a-dehydrotetracycline 5-monooxygenase (oxyS, cts8, K14256).
7. 5a,11a-Dehydrotetracycline <=> Tetracycline. Reaction R05459: Tetracycline + Coenzyme F420 <=> 5a,11a-Dehydrotetracycline + Reduced coenzyme F420 [EC 1.3.98.4]. Catalysed by 5a,11a-dehydrotetracycline reductase (oxyR, ctcR, K21301).
8. From the product of step 6: 5a,11a-Dehydrotetracycline <=> 5a,11a-Dehydrooxytetracycline. Reaction R09198: 5a,11a-Dehydrotetracycline + NADPH + H+ + Oxygen <=> 5a,11a-Dehydrooxytetracycline + NADP+ + H2O [EC 1.14.13.234]. Catalysed by anhydrotetracycline 6-monooxygenase / 5a,11a-dehydrotetracycline 5-monooxygenase (oxyS, cts8, K14256).
9. 5a,11a-Dehydrooxytetracycline <=> Oxytetracycline. Reaction R09192: Oxytetracycline + Coenzyme F420 <=> 5a,11a-Dehydrooxytetracycline + Reduced coenzyme F420 [EC 1.3.98.4]. Catalysed by 5a,11a-dehydrotetracycline reductase (oxyR, ctcR, K21301).

Mithramycin biosynthesis, 4-demethylpremithramycinone => mithramycin (module M00782):
1. 4-Demethylpremithramycinone <=> Premithramycinone. Reaction R06715: 4-Demethylpremithramycinone + S-Adenosyl-L-methionine <=> Premithramycinone + S-Adenosyl-L-homocysteine [EC 2.1.1.-]. Catalysed by O-methyltransferase (mtmMI, K15959).
2. Premithramycinone <=> Premithramycin A1. Reaction R06716: Premithramycinone + dTDP-D-olivose <=> Premithramycin A1 + dTDP [EC 2.4.1.-]. Catalysed by glycosyltransferase (mtmGIV, K15960).
3. Premithramycin A1 <=> Premithramycin A2'. Reaction R06717: Premithramycin A1 + dTDP-D-oliose <=> Premithramycin A2' + dTDP [EC 2.4.1.-]. Catalysed by glycosyltransferase (mtmGIII, K15961).
4. Premithramycin A2' <=> Premithramycin A3'. Reaction R06718: Premithramycin A2' + dTDP-D-mycarose <=> Premithramycin A3' + dTDP. Catalysed by glycosyltransferase (mtmGIV, K15960); D-mycarose 3-C-methyltransferase (mtmC, K15962).
5. Premithramycin A3' <=> Premithramycin A3. Reaction R06719: Premithramycin A3' + S-Adenosyl-L-methionine <=> Premithramycin A3 + S-Adenosyl-L-homocysteine [EC 2.1.1.-]. Catalysed by C-methyltransferase (mtmMII, K15963).
6. Premithramycin A3 <=> 3A-Deolivosylpremithramycin B. Reaction R09351: Premithramycin A3 + dTDP-D-olivose <=> 3A-Deolivosylpremithramycin B + dTDP [EC 2.4.1.-]. Catalysed by glycosyltransferase (mtmGI, K15964).
7. 3A-Deolivosylpremithramycin B <=> Premithramycin B. Reaction R09352: 3A-Deolivosylpremithramycin B + dTDP-D-olivose <=> Premithramycin B + dTDP [EC 2.4.1.-]. Catalysed by glycosyltransferase (mtmGII, K15965).
8. Premithramycin B <=> Mithramycin DK. Reaction R09353: Premithramycin B + NADPH + H+ + Oxygen <=> Mithramycin DK + NADP+ + CO2 [EC 1.14.13.-]. Catalysed by monooxygenase (mtmOIV, K15966).
9. Reaction R09354: Mithramycin DK <=> Mithramycin. Catalysed by ketoreductase (mtmW, K15967).

Fumitremorgin alkaloid biosynthesis, tryptophan + proline => fumitremorgin C/A (module M00786):
1. L-Tryptophan + L-Proline <=> Brevianamide F. Reaction R10661: L-Tryptophan + L-Proline + 2 ATP <=> Brevianamide F + 2 AMP + 2 Diphosphate. Catalysed by brevianamide F synthase (FTMA, K18281).
2. Brevianamide F <=> Tryprostatin B. Reaction R10340: Dimethylallyl diphosphate + Brevianamide F <=> Diphosphate + Tryprostatin B [EC 2.5.1.106]. Catalysed by tryprostatin B synthase (FTMPT1, K14132).
3. Tryprostatin B <=> 6-Hydroxytryprostatin B. Reaction R10321: Tryprostatin B + [Reduced NADPH---hemoprotein reductase] + Oxygen <=> 6-Hydroxytryprostatin B + [Oxidized NADPH---hemoprotein reductase] + H2O [EC 1.14.14.118, 1.14.13.176]. Catalysed by tryprostatin B 6-hydroxylase (FTMC, CYP5076C, K17475).
4. 6-Hydroxytryprostatin B <=> Tryprostatin A. Reaction R10588: S-Adenosyl-L-methionine + 6-Hydroxytryprostatin B <=> S-Adenosyl-L-homocysteine + Tryprostatin A [EC 2.1.1.293]. Catalysed by 6-hydroxytryprostatin B O-methyltransferase (FTMD, K18280).
5. Tryprostatin A <=> Fumitremorgin C. Reaction R10416: Tryprostatin A + [Reduced NADPH---hemoprotein reductase] + Oxygen <=> Fumitremorgin C + [Oxidized NADPH---hemoprotein reductase] + 2 H2O [EC 1.14.19.71, 1.14.21.10]. Catalysed by fumitremorgin C synthase (FTME, CYP5066A, K17827).
6. Fumitremorgin C <=> 12alpha,13alpha-Dihydroxyfumitremorgin C. Reaction R10414: Fumitremorgin C + 2 [Reduced NADPH---hemoprotein reductase] + 2 Oxygen <=> 12alpha,13alpha-Dihydroxyfumitremorgin C + 2 [Oxidized NADPH---hemoprotein reductase] + 2 H2O [EC 1.14.14.119, 1.14.13.177]. Catalysed by fumitremorgin C monooxygenase (FTMG, CYP5067A, K17826).
7. 12alpha,13alpha-Dihydroxyfumitremorgin C <=> Fumitremorgin B. Reaction R10457: Dimethylallyl diphosphate + 12alpha,13alpha-Dihydroxyfumitremorgin C <=> Diphosphate + Fumitremorgin B [EC 2.5.1.110]. Catalysed by 12alpha,13alpha-dihydroxyfumitremorgin C prenyltransferase (FTMPT2, K14134).
8. Fumitremorgin B <=> Verruculogen. Reaction R10445: Fumitremorgin B + 2-Oxoglutarate + 2 Oxygen + Reduced acceptor <=> Verruculogen + Succinate + CO2 + H2O + Acceptor [EC 1.14.11.38]. Catalysed by verruculogen synthase (FTMF, K17825).
9. Verruculogen <=> Fumitremorgin A. Reaction R10341: Dimethylallyl diphosphate + Verruculogen <=> Diphosphate + Fumitremorgin A [EC 2.5.1.107]. Catalysed by verruculogen prenyltransferase (FTMPT3, K18279).

Betacyanin biosynthesis, L-tyrosine => amaranthin (module M00961):
1. L-Tyrosine <=> 3,4-Dihydroxy-L-phenylalanine. Reaction R13031: L-Tyrosine + NADPH + Oxygen + H+ <=> 3,4-Dihydroxy-L-phenylalanine + NADP+ + H2O [EC 1.14.-.-]. Catalysed by tyrosine hydroxylase / L-DOPA oxygenase (CYP76AD1, K26037).
2. 3,4-Dihydroxy-L-phenylalanine <=> 4,5-seco-Dopa. Reaction R08836: 3,4-Dihydroxy-L-phenylalanine + Oxygen <=> 4,5-seco-Dopa [EC 1.13.11.-]. Catalysed by 4,5-DOPA dioxygenase extradiol (DODA, K15777).
3. 4,5-seco-Dopa => Betalamic acid. Reaction R08837: 4,5-seco-Dopa <=> Betalamic acid + H2O. Non-enzymatic.
4. From the product of step 1: 3,4-Dihydroxy-L-phenylalanine <=> 2-Carboxy-2,3-dihydro-5,6-dihydroxyindole. Reaction R13032: 3,4-Dihydroxy-L-phenylalanine + NADPH + Oxygen + H+ <=> 2-Carboxy-2,3-dihydro-5,6-dihydroxyindole + NADP+ + 2 H2O [EC 1.14.-.-]. Catalysed by tyrosine hydroxylase / L-DOPA oxygenase (CYP76AD1, K26037).
5. 2-Carboxy-2,3-dihydro-5,6-dihydroxyindole + Betalamic acid => Betanidin. Reaction R08821: 2-Carboxy-2,3-dihydro-5,6-dihydroxyindole + Betalamic acid <=> Betanidin + H2O. Non-enzymatic.
6. Betanidin <=> Betanin. Reaction R08822: Betanidin + UDP-glucose <=> Betanin + UDP [EC 2.4.1.-]. Catalysed by betanidin 5-O-glucosyltransferase (K15774).
7. From the product of step 4: 2-Carboxy-2,3-dihydro-5,6-dihydroxyindole <=> cyclo-Dopa 5-O-glucoside. Reaction R08816: 2-Carboxy-2,3-dihydro-5,6-dihydroxyindole + UDP-glucose <=> cyclo-Dopa 5-O-glucoside + UDP [EC 2.4.1.-]. Catalysed by cyclo-DOPA 5-O-glucosyltransferase (CDOPA5GT, K15776).
8. cyclo-Dopa 5-O-glucoside + Betalamic acid => Betanin. Reaction R08820: cyclo-Dopa 5-O-glucoside + Betalamic acid <=> Betanin + H2O. Non-enzymatic.
9. Betanin <=> Amaranthin. Reaction R08824: Betanin + UDP-glucuronate <=> Amaranthin + UDP [EC 2.4.1.-]. Catalysed by amaranthin synthetase (AMASY1, K26038).

Morphine biosynthesis, (S)-reticuline => morphine (module M00944):
1. (S)-Reticuline <=> 1,2-Dehydroreticuline. Reaction R03833: (S)-Reticuline + [Reduced NADPH---hemoprotein reductase] + Oxygen <=> 1,2-Dehydroreticuline + [Oxidized NADPH---hemoprotein reductase] + 2 H2O [EC 1.14.19.54]. Catalysed by 1,2-dehydroreticuline synthase/reductase (REPI, K22093).
2. 1,2-Dehydroreticuline <=> (R)-Reticuline. Reaction R04695: (R)-Reticuline + NADP+ <=> 1,2-Dehydroreticuline + NADPH [EC 1.5.1.27]. Catalysed by 1,2-dehydroreticuline synthase/reductase (REPI, K22093).
3. (R)-Reticuline <=> Salutaridine. Reaction R04696: (R)-Reticuline + [Reduced NADPH---hemoprotein reductase] + Oxygen <=> Salutaridine + [Oxidized NADPH---hemoprotein reductase] + 2 H2O [EC 1.14.19.67]. Catalysed by salutaridine synthase (CYP719B1, K13391).
4. Salutaridine <=> Salutaridinol. Reaction R04697: Salutaridinol + NADP+ <=> Salutaridine + NADPH + H+ [EC 1.1.1.248]. Catalysed by salutaridine reductase (NADPH) (SALR, K13392).
5. Salutaridinol <=> 7-O-Acetylsalutaridinol. Reaction R04723: Acetyl-CoA + Salutaridinol <=> CoA + 7-O-Acetylsalutaridinol [EC 2.3.1.150]. Catalysed by salutaridinol 7-O-acetyltransferase (SALAT, K13393).
6. 7-O-Acetylsalutaridinol <=> Thebaine. Reaction R04769: 7-O-Acetylsalutaridinol <=> Thebaine + Acetate [EC 4.2.99.24]. Catalysed by thebaine synthase (THS, K01742).
7. Thebaine <=> Oripavine. Reaction R05127: Thebaine + 2-Oxoglutarate + Oxygen <=> Oripavine + Formaldehyde + Succinate + CO2 [EC 1.14.11.32]. Catalysed by codeine 3-O-demethylase (CODM, K14975).
8. Oripavine <=> Morphinone. Reaction R03698: Oripavine + 2-Oxoglutarate + Oxygen <=> Morphinone + Formaldehyde + Succinate + CO2 [EC 1.14.11.31]. Catalysed by thebaine 6-O-demethylase (T6ODM, K14976).
9. Morphinone <=> Morphine. Reaction R03592: Morphine + NADP+ <=> Morphinone + NADPH + H+ [EC 1.1.1.218, 1.1.1.247]. Catalysed by morphine 6-dehydrogenase (morA, K03378); codeinone reductase (COR1, K13394).

Castasterone biosynthesis, plants, campesterol => castasterone (module M00371):
1. Campesterol <=> 22alpha-Hydroxy-campesterol. Reaction R07445: Campesterol + Oxygen + [Reduced NADPH---hemoprotein reductase] <=> 22alpha-Hydroxy-campesterol + [Oxidized NADPH---hemoprotein reductase] + H2O [EC 1.14.14.178, 1.14.13.-]. Catalysed by steroid 22S-hydroxylase (CYP90B, DWF4, K09587); steroid 22S-hydroxylase (CYP724, D11, K12639).
2. 22alpha-Hydroxy-campesterol <=> (22S)-22-Hydroxycampest-4-en-3-one. Reaction R07446: 22alpha-Hydroxy-campesterol + [Reduced NADPH---hemoprotein reductase] + Oxygen <=> (22S)-22-Hydroxycampest-4-en-3-one + [Oxidized NADPH---hemoprotein reductase] + 2 H2O [EC 1.14.19.79]. Catalysed by 3beta,22alpha-dihydroxysteroid 3-dehydrogenase (CYP90A1, CPD, K09588).
3. (22S)-22-Hydroxycampest-4-en-3-one <=> 22alpha-Hydroxy-5alpha-campestan-3-one. Reaction R07447: (22S)-22-Hydroxycampest-4-en-3-one + NADPH + H+ <=> 22alpha-Hydroxy-5alpha-campestan-3-one + NADP+ [EC 1.3.1.22]. Catalysed by steroid 5-alpha-reductase (DET2, K09591).
4. 22alpha-Hydroxy-5alpha-campestan-3-one <=> 3-Dehydro-6-deoxoteasterone. Reaction R07791: 22alpha-Hydroxy-5alpha-campestan-3-one + [Reduced NADPH---hemoprotein reductase] + Oxygen <=> 3-Dehydro-6-deoxoteasterone + [Oxidized NADPH---hemoprotein reductase] + H2O [EC 1.14.14.147]. Catalysed by 3-epi-6-deoxocathasterone 23-monooxygenase (CYP90C1, ROT3, K12637); 3-epi-6-deoxocathasterone 23-monooxygenase (CYP90D1, K12638).
5. Reaction R07473: 3-Dehydro-6-deoxoteasterone <=> 6-Deoxotyphasterol.
6. 6-Deoxotyphasterol <=> 6-Deoxocastasterone. Reaction R07474: 6-Deoxotyphasterol + NADPH + H+ + Oxygen <=> 6-Deoxocastasterone + NADP+ + H2O [EC 1.14.-.-]. Catalysed by typhasterol/6-deoxotyphasterol 2alpha-hydroxylase (CYP92A6, K20623).
7. 6-Deoxocastasterone <=> 6alpha-Hydroxycastasterone. Reaction R07450: 6-Deoxocastasterone + Oxygen + [Reduced NADPH---hemoprotein reductase] <=> 6alpha-Hydroxycastasterone + H2O + [Oxidized NADPH---hemoprotein reductase] [EC 1.14.14.179, 1.14.-.-]. Catalysed by brassinosteroid 6-oxygenase (CYP85A1, BR6OX1, K09590); brassinosteroid 6-oxygenase / brassinolide synthase (CYP85A2, BR6OX2, K12640); brassinosteroid 6-oxygenase / brassinolide synthase (CYP85A3, K25959).
8. 6alpha-Hydroxycastasterone <=> Castasterone. Reaction R07451: 6alpha-Hydroxycastasterone + Oxygen + [Reduced NADPH---hemoprotein reductase] <=> Castasterone + 2 H2O + [Oxidized NADPH---hemoprotein reductase] [EC 1.14.14.179, 1.14.-.-]. Catalysed by brassinosteroid 6-oxygenase (CYP85A1, BR6OX1, K09590); brassinosteroid 6-oxygenase / brassinolide synthase (CYP85A2, BR6OX2, K12640); brassinosteroid 6-oxygenase / brassinolide synthase (CYP85A3, K25959).

Ascorbate biosynthesis, plants, fructose-6P => ascorbate (module M00114):
1. D-Fructose 6-phosphate <=> D-Mannose 6-phosphate. Reaction R00772: D-Mannose 6-phosphate <=> D-Fructose 6-phosphate [EC 5.3.1.8]. Catalysed by mannose-6-phosphate isomerase (manA, MPI, K01809); glucose/mannose-6-phosphate isomerase (pgi-pmi, K15916); mannose-1-phosphate guanylyltransferase / mannose-6-phosphate isomerase (algA, xanB, K16011); mannose-6-phosphate isomerase (pmi, K28465).
2. Reaction R01818: D-Mannose 6-phosphate <=> D-Mannose 1-phosphate [EC 5.4.2.8]. Catalysed by phosphomannomutase (manB, K01840); phosphomannomutase / phosphoglucomutase (pmm-pgm, K15778); mannose-1-phosphate guanylyltransferase / phosphomannomutase (K16881); phosphomannomutase (PMM, K17497).
3. D-Mannose 1-phosphate <=> GDP-mannose. Reaction R00885: GTP + D-Mannose 1-phosphate <=> Diphosphate + GDP-mannose [EC 2.7.7.13]. Catalysed by mannose-1-phosphate guanylyltransferase (GMPP, K00966); mannose-1-phosphate guanylyltransferase (manC, cpsB, K00971); mannose-1-phosphate guanylyltransferase / mannose-6-phosphate isomerase (algA, xanB, K16011); mannose-1-phosphate guanylyltransferase / phosphomannomutase (K16881).
4. Reaction R00889: GDP-mannose <=> GDP-L-galactose [EC 5.1.3.18]. Catalysed by GDP-D-mannose 3', 5'-epimerase (GME, K10046).
5. GDP-L-galactose <=> beta-L-Galactose 1-phosphate. Reaction R07678: GDP-L-galactose + D-Mannose 1-phosphate <=> beta-L-Galactose 1-phosphate + GDP-mannose [EC 2.7.7.69]. Catalysed by GDP-L-galactose phosphorylase (VTC2_5, K14190).
6. beta-L-Galactose 1-phosphate <=> L-Galactose. Reaction R07674: beta-L-Galactose 1-phosphate + H2O <=> L-Galactose + Orthophosphate [EC 3.1.3.93]. Catalysed by inositol-phosphate phosphatase / L-galactose 1-phosphate phosphatase (VTC4, K10047); inositol-phosphate phosphatase / L-galactose 1-phosphate phosphatase / histidinol-phosphatase (IMPL2, K18649).
7. L-Galactose <=> L-Galactono-1,4-lactone. Reaction R07675: L-Galactose + NAD+ <=> L-Galactono-1,4-lactone + NADH + H+ [EC 1.1.1.122, 1.1.1.316]. Catalysed by D-threo-aldose 1-dehydrogenase (K00064); L-galactose dehydrogenase (GalDH, K17744); D-threo-aldose 1-dehydrogenase (HSD17B14, K28472).
8. L-Galactono-1,4-lactone <=> Ascorbate. Reaction R00640: L-Galactono-1,4-lactone + 2 Ferricytochrome c <=> Ascorbate + 2 Ferrocytochrome c + 2 H+ [EC 1.3.2.3]. Catalysed by L-galactono-1,4-lactone dehydrogenase (GLDH, K00225).

Cephamycin C biosynthesis, aminoadipate + cycteine + valine => cephamycin C (module M00673):
1. L-2-Aminoadipate + L-Valine + L-Cysteine <=> delta-(L-2-Aminoadipyl)-L-cysteinyl-D-valine. Reaction R04870: L-2-Aminoadipate + L-Valine + L-Cysteine + 3 ATP + H2O <=> delta-(L-2-Aminoadipyl)-L-cysteinyl-D-valine + 3 AMP + 3 Diphosphate [EC 6.3.2.26]. Catalysed by N-(5-amino-5-carboxypentanoyl)-L-cysteinyl-D-valine synthase (PCBAB, K12743).
2. delta-(L-2-Aminoadipyl)-L-cysteinyl-D-valine <=> Isopenicillin N. Reaction R04872: delta-(L-2-Aminoadipyl)-L-cysteinyl-D-valine + Oxygen <=> Isopenicillin N + 2 H2O [EC 1.21.3.1]. Catalysed by isopenicillin-N synthase (PCBC, K04126).
3. Reaction R04147: Isopenicillin N <=> Penicillin N [EC 5.1.1.17]. Catalysed by isopenicillin-N epimerase (cefD, K04127).
4. Penicillin N <=> Deacetoxycephalosporin C. Reaction R05301: Penicillin N + 2-Oxoglutarate + Oxygen <=> Deacetoxycephalosporin C + Succinate + CO2 + H2O [EC 1.14.20.1]. Catalysed by deacetoxycephalosporin-C synthase (cefE, K12744).
5. Deacetoxycephalosporin C <=> Deacetylcephalosporin C. Reaction R05229: Deacetylcephalosporin C + Succinate + CO2 <=> Deacetoxycephalosporin C + 2-Oxoglutarate + Oxygen [EC 1.14.11.26]. Catalysed by deacetoxycephalosporin-C hydroxylase (cefF, K12745).
6. Deacetylcephalosporin C <=> O-Carbamoyl-deacetylcephalosporin C. Reaction R05230: Deacetylcephalosporin C + Carbamoyl phosphate <=> O-Carbamoyl-deacetylcephalosporin C + Orthophosphate [EC 2.1.3.7]. Catalysed by hydroxymethyl cephem carbamoyltransferase (cmcH, K04128).
7. O-Carbamoyl-deacetylcephalosporin C => 7a-Hydroxy-O-carbamoyl-deacetylcephalosporin C. Reaction R05302: O-Carbamoyl-deacetylcephalosporin C + 2-Oxoglutarate + Oxygen <=> 7a-Hydroxy-O-carbamoyl-deacetylcephalosporin C + Succinate + CO2.
8. 7a-Hydroxy-O-carbamoyl-deacetylcephalosporin C <=> Cephamycin C. Reaction R05303: Cephamycin C + S-Adenosyl-L-homocysteine <=> 7a-Hydroxy-O-carbamoyl-deacetylcephalosporin C + S-Adenosyl-L-methionine. Catalysed by cephamycin C biosynthesis protein (cmcI, K18062).

C5 isoprenoid biosynthesis, non-mevalonate pathway (module M00096):
1. D-Glyceraldehyde 3-phosphate + Pyruvate <=> 1-Deoxy-D-xylulose 5-phosphate. Reaction R05636: Pyruvate + D-Glyceraldehyde 3-phosphate <=> 1-Deoxy-D-xylulose 5-phosphate + CO2 [EC 2.2.1.7]. Catalysed by 1-deoxy-D-xylulose-5-phosphate synthase (dxs, K01662).
2. 1-Deoxy-D-xylulose 5-phosphate <=> 2-C-Methyl-D-erythritol 4-phosphate. Reaction R05688: 2-C-Methyl-D-erythritol 4-phosphate + NADP+ <=> 1-Deoxy-D-xylulose 5-phosphate + NADPH + H+ [EC 1.1.1.267]. Catalysed by 1-deoxy-D-xylulose-5-phosphate reductoisomerase (dxr, K00099).
3. 2-C-Methyl-D-erythritol 4-phosphate <=> 4-(Cytidine 5'-diphospho)-2-C-methyl-D-erythritol. Reaction R05633: 2-C-Methyl-D-erythritol 4-phosphate + CTP <=> 4-(Cytidine 5'-diphospho)-2-C-methyl-D-erythritol + Diphosphate [EC 2.7.7.60]. Catalysed by 2-C-methyl-D-erythritol 4-phosphate cytidylyltransferase (ispD, K00991); 2-C-methyl-D-erythritol 4-phosphate cytidylyltransferase / 2-C-methyl-D-erythritol 2,4-cyclodiphosphate synthase (ispDF, K12506).
4. 4-(Cytidine 5'-diphospho)-2-C-methyl-D-erythritol <=> 2-Phospho-4-(cytidine 5'-diphospho)-2-C-methyl-D-erythritol. Reaction R05634: 4-(Cytidine 5'-diphospho)-2-C-methyl-D-erythritol + ATP <=> 2-Phospho-4-(cytidine 5'-diphospho)-2-C-methyl-D-erythritol + ADP [EC 2.7.1.148]. Catalysed by 4-diphosphocytidyl-2-C-methyl-D-erythritol kinase (ispE, K00919).
5. 2-Phospho-4-(cytidine 5'-diphospho)-2-C-methyl-D-erythritol <=> 2-C-Methyl-D-erythritol 2,4-cyclodiphosphate. Reaction R05637: 2-Phospho-4-(cytidine 5'-diphospho)-2-C-methyl-D-erythritol <=> 2-C-Methyl-D-erythritol 2,4-cyclodiphosphate + CMP [EC 4.6.1.12]. Catalysed by 2-C-methyl-D-erythritol 2,4-cyclodiphosphate synthase (ispF, K01770); 2-C-methyl-D-erythritol 4-phosphate cytidylyltransferase / 2-C-methyl-D-erythritol 2,4-cyclodiphosphate synthase (ispDF, K12506).
6. 2-C-Methyl-D-erythritol 2,4-cyclodiphosphate <=> 1-Hydroxy-2-methyl-2-butenyl 4-diphosphate. Reaction R08689: 2-C-Methyl-D-erythritol 2,4-cyclodiphosphate + 2 Reduced ferredoxin <=> 1-Hydroxy-2-methyl-2-butenyl 4-diphosphate + H2O + 2 Oxidized ferredoxin [EC 1.17.7.1]. Catalysed by (E)-4-hydroxy-3-methylbut-2-enyl-diphosphate synthase (gcpE, ispG, K03526). Alternatively: Reaction R10859: 1-Hydroxy-2-methyl-2-butenyl 4-diphosphate + H2O + Oxidized flavodoxin <=> 2-C-Methyl-D-erythritol 2,4-cyclodiphosphate + Reduced flavodoxin [EC 1.17.7.3]. Catalysed by (E)-4-hydroxy-3-methylbut-2-enyl-diphosphate synthase (gcpE, ispG, K03526).
7. 1-Hydroxy-2-methyl-2-butenyl 4-diphosphate <=> Isopentenyl diphosphate. Reaction R05884: 1-Hydroxy-2-methyl-2-butenyl 4-diphosphate + 2 Reduced ferredoxin + 2 H+ <=> Isopentenyl diphosphate + 2 Oxidized ferredoxin + H2O [EC 1.17.7.4]. Catalysed by 4-hydroxy-3-methylbut-2-en-1-yl diphosphate reductase (ispH, lytB, K03527).
